A biochemical reaction

## Equation
dCTP + Cytidine <=> dCDP + CMP

## Substrate-product pairs
  dCTP / dCDP (RC00002)
  CMP / Cytidine (RC00017)

## Pathways
  Pyrimidine metabolism (map00240)
  Metabolic pathways (map01100)

This reaction is dCTP:cytidine 5'-phosphotransferase.
KEGG reaction R02371

## Orthologs
  uridine kinase (udk, UCK, K00876): human UCKL1, UCK2, UCK1; budding yeast DAS2, URK1; Arabidopsis AT1G26190, UKL3, AT1G73980, UKL2, UKL5, UKL4, UK/UPRT1; E. coli udk
